Pathway figure: Biosynthetic pathway for the production of the two cannabinoids ∆9‐THC and CBD from hexanoyl‐CoA and malonyl‐CoA in Cannabis sativa
Paper: Structure of the Cannabis sativa olivetol‐producing enzyme reveals cyclization plasticity in type III polyketide synthases. Lewis J. Kearsey, et al. FEBS J. 2020 Apr;287(8):1511-1524. PMC7217186, S1

Caption: Biosynthetic pathway for the production of the two cannabinoids ∆9‐THC and CBD from hexanoyl‐CoA and malonyl‐CoA in Cannabis sativa. By‐products are HTAL and PDAL, respectively. The enzymes in the pathway are TKS, OAC, APT, THCAS and CBDAS. TKS reaction arrow colour coding of blue, green and orange corresponds to the formation of products PDAL, HTAL and olivetol, respectively.
